Organism: Homo sapiens

Regulation collected from pathway and interaction resources:
EGR1 (Early growth response protein 1) regulates transcription of [this gene product] [TransmiR; PMID 20811575]
SMAD3 (SMAD family member 3) induces transcription of [this gene product] [TransmiR; PMID 27235675]
TNFSF12 (Tumor necrosis factor ligand superfamily member 12) induces transcription of [this gene product] [TransmiR; PMID 20098732]

Target: hsa-miR-455-5p
Identifier: MIMAT0003150